MNXR205109: reaction in the MetaNetX namespace

Reaction: (5Z,8Z,11Z,14Z,17Z)-eicosapentaenoyl-CoA + sn-glycerol 3-phosphate = 1-(5Z,8Z,11Z,14Z,17Z-Eicosapentaenoyl)-Glycero-3-Phosphate + CoA
Mass and charge balanced.
Compounds:
- (5Z,8Z,11Z,14Z,17Z)-eicosapentaenoyl-CoA (MNXM1105681; chebi:73862), C41H60N7O17P3S, charge -4, SMILES CC/C=C\C/C=C\C/C=C\C/C=C\C/C=C\CCCC(=O)SCCNC(=O)CCNC(=O)[C@H](O)C(C)(C)COP(=O)([O-])OP(=O)([O-])OC[C@H]1O[C@@H](N2C=NC3=C2N=CN=C3N)[C@H](O)[C@@H]1OP(=O)([O-])[O-]
- sn-glycerol 3-phosphate (MNXM66; chebi:57597), C3H7O6P, charge -2, SMILES O=P([O-])([O-])OC[C@H](O)CO
- 1-(5Z,8Z,11Z,14Z,17Z-Eicosapentaenoyl)-Glycero-3-Phosphate (MNXM1560495; vmhM:M00452), C23H35O7P, charge -2, SMILES CCC=CCC=CCC=CCC=CCC=CCCCC(=O)OCC(O)COP(=O)([O-])[O-]
- CoA (MNXM727276; chebi:57287), C21H32N7O16P3S, charge -4, SMILES CC(C)(COP(=O)([O-])OP(=O)([O-])OC[C@H]1O[C@@H](N2C=NC3=C2N=CN=C3N)[C@H](O)[C@@H]1OP(=O)([O-])[O-])[C@@H](O)C(=O)NCCC(=O)NCCS

The same reaction in each source database:
- VMH HMR_0525: timnodonyl coenzyme A + Glycerol 3-phosphate => Coenzyme A + 1-(5Z,8Z,11Z,14Z,17Z-Eicosapentaenoyl)-Glycero-3-Phosphate
